C. elegans otpl-8
GO-CAM causal activity model. Organism: Caenorhabditis elegans.

Activities:
1. proton channel activity, enabled by otpl-8 [sequence similarity: PMID 29371428]
   occurs in: plasma membrane [PMID 29371428]
   part of: proton transmembrane transport [PMID 29371428]

Gene products: otpl-8